Pathway: methylglyoxal degradation
Organism: Cupriavidus taiwanensis (strain DSM 17343 / BCRC 17206 / CCUG 44338 / CIP 107171 / LMG 19424 / R1) (Ralstonia taiwanensis (strain LMG 19424))

Class: Secondary metabolite metabolism

Sub-pathway: (R)-lactate from methylglyoxal
Step 2 of 2: Hydroxyacylglutathione hydrolase, gene gloB (RALTA_A1995), UniProt B3R1Y0, EC 3.1.2.6
  an S-(2-hydroxyacyl)glutathione + H2O = a 2-hydroxy carboxylate + glutathione + H(+) [RHEA:21864]
  Cofactors: Zn(2+)
  Evidence for the pathway: by sequence model
